MNXR158844: HMR 6989

Reaction: iodide (MNXM1371248) [side 1] + Na(+) (MNXM27) [side 1] = iodide (MNXM1371248) [side 2] + Na(+) (MNXM27) [side 2]
Mass and charge balanced. Transport between compartments.
Compounds:
- iodide (MNXM1371248; chebi:16382), I, charge -1, SMILES [I-]
- Na(+) (MNXM27; chebi:29101), Na, charge 1, SMILES [Na+]

The same reaction in each source database:
- BiGG HMR_6989 (HMR 6989): Sodium [cytosol] + I c [cytosol] = Sodium [extracellular] + I c [extracellular]
- VMH HMR_6989: Sodium [extracellular] + iodide [extracellular] => Sodium [cytosol] + iodide [cytosol]
